Relations of Homo sapiens IMMTP1 in Comparative Toxicogenomics Database, through Pathway Commons

IMMTP1 is affected by bisphenol F [PMID 33476716].